Organism: Ectopseudomonas mendocina (strain ymp) (Pseudomonas mendocina)

Member: Cysteine desulfurase IscS, gene iscS (Pmen_3511), UniProt A4XY43, EC 2.8.1.7
  (sulfur carrier)-H + L-cysteine = (sulfur carrier)-SH + L-alanine [RHEA:43892]
  Cofactors: pyridoxal 5'-phosphate
  Location: Cytoplasm
  Function: Master enzyme that delivers sulfur to a number of partners involved in Fe-S cluster assembly, tRNA modification or cofactor biosynthesis. Catalyzes the removal of elemental sulfur atoms from cysteine to produce alanine. Functions as a sulfur delivery protein for Fe-S cluster synthesis onto IscU, an Fe-S scaffold assembly protein, as well as other S acceptor proteins.
  Evidence for the pathway: by sequence model

Pathway: iron-sulfur cluster biosynthesis (cofactor biosynthesis) in Ectopseudomonas mendocina (strain ymp) (Pseudomonas mendocina).
